5-Oxo-ETE and the OXE receptor
5-Oxo-ETE and the OXE receptor. Gail E. Grant, et al. Prostaglandins Other Lipid Mediat. ;89(3-4):98-104. PMC2906239, Fig. 3

5-Oxo-ETE synthesis is regulated by the availability of NADP+, which is increased by oxidative stress through the glutathione redox cycle and the action of NADPH oxidase (NOX2 in phagocytic cells) and reduced by the pentose phosphate pathway, the first step of which is oxidation of glucose-6-phosphate by glucose 6-phosphate dehydrogenase (G6P-dh). Other abbreviations: GRed, glutathione reductase, GPx, glutathione peroxidase, SOD, superoxide dismutase.

Automatic matches of the figure's words to Homo sapiens gene names (unchecked): GPX4, GPX2, GPX5, GPX1, SOD2, GPX3, CYBB, SOD1, GPX8, SOD3, GPX7, GPX6
